MNXR99189: Fatty-acid--CoA ligase

Reaction: (7Z,10Z,13Z,16Z,19Z)-docosapentaenoyl-CoA (MNXM1104511) + diphosphate (MNXM11) + AMP (MNXM728294) = ATP (MNXM3) + (7Z,10Z,13Z,16Z,19Z)-docosapentaenoate (MNXM726718) + CoA (MNXM727276)
Mass and charge balanced.
Compounds:
- (7Z,10Z,13Z,16Z,19Z)-docosapentaenoyl-CoA (MNXM1104511; chebi:73870), C43H64N7O17P3S, charge -4, SMILES CC/C=C\C/C=C\C/C=C\C/C=C\C/C=C\CCCCCC(=O)SCCNC(=O)CCNC(=O)[C@H](O)C(C)(C)COP(=O)([O-])OP(=O)([O-])OC[C@H]1O[C@@H](N2C=NC3=C2N=CN=C3N)[C@H](O)[C@@H]1OP(=O)([O-])[O-]
- diphosphate (MNXM11; chebi:33019), HO7P2, charge -3, SMILES [H]OP(=O)([O-])OP(=O)([O-])[O-]
- AMP (MNXM728294; chebi:456215), C10H12N5O7P, charge -2, SMILES NC1=NC=NC2=C1N=CN2[C@@H]1O[C@H](COP(=O)([O-])[O-])[C@@H](O)[C@H]1O
- ATP (MNXM3; chebi:30616), C10H12N5O13P3, charge -4, SMILES NC1=NC=NC2=C1N=CN2[C@@H]1O[C@H](COP(=O)([O-])OP(=O)([O-])OP(=O)([O-])[O-])[C@@H](O)[C@H]1O
- (7Z,10Z,13Z,16Z,19Z)-docosapentaenoate (MNXM726718; chebi:77224), C22H33O2, charge -1, SMILES CC/C=C\C/C=C\C/C=C\C/C=C\C/C=C\CCCCCC(=O)[O-]
- CoA (MNXM727276; chebi:57287), C21H32N7O16P3S, charge -4, SMILES CC(C)(COP(=O)([O-])OP(=O)([O-])OC[C@H]1O[C@@H](N2C=NC3=C2N=CN=C3N)[C@H](O)[C@@H]1OP(=O)([O-])[O-])[C@@H](O)C(=O)NCCC(=O)NCCS

The same reaction in each source database:
- BiGG FACOAL2252 (Fatty-acid--CoA ligase): AMP C10H12N5O7P + Diphosphate + Clupanodonyl CoA = ATP C10H12N5O13P3 + Coenzyme A + Clupanodonic acid
- BiGG HMR_2985 (Long-Chain-Fatty-Acid Coenzyme A Ligase): AMP C10H12N5O7P + Diphosphate + Clupanodonyl CoA = Coenzyme A + ATP C10H12N5O13P3 + Clupanodonic acid
